MNXR111809: R08254

Reaction: Isoniazid alpha-ketoglutaric acid (MNXM11916) + H2O (WATER) = 2-oxoglutarate (MNXM1368744) + 2 H(+) (MNXM1) + isoniazid (MNXM4018)
Mass and charge balanced.
Compounds:
- Isoniazid alpha-ketoglutaric acid (MNXM11916; chebi:80619), C11H11N3O5, charge 0, SMILES O=C(O)CC/C(=N\NC(=O)C1=CC=NC=C1)C(=O)O
- H2O (WATER; mnx:WATER), H2O, charge 0, SMILES [H]O[H]
- 2-oxoglutarate (MNXM1368744; chebi:16810), C5H4O5, charge -2, SMILES O=C([O-])CCC(=O)C(=O)[O-]
- H(+) (MNXM1; mnx:PROTON), H, charge 1, SMILES [H+]
- isoniazid (MNXM4018; chebi:6030), C6H7N3O, charge 0, SMILES NNC(=O)C1=CC=NC=C1

The same reaction in each source database:
- KEGG R08254: Isoniazid + 2-Oxoglutarate <=> Isoniazid alpha-ketoglutaric acid + H2O
- ModelSEED rxn11782 (R08254): 2-Oxoglutarate + Isoniazid = H2O + Isoniazid alpha-ketoglutaric acid
